Reaction: 3-Phospho-D-glycerate + SL-ATP <-> 3-Phospho-D-glyceroyl phosphate + SL-ADP (SABIO-RK)

Saccharomyces cerevisiae: phosphoglycerate kinase (EC 2.7.2.3).
  SL-ATP + 3-Phospho-D-glycerate => 3-Phospho-D-glyceroyl phosphate + SL-ADP; pH 7, 25 °C; concentration(3-Phospho-D-glycerate) 0.0062 M, concentration(SL-ATP) 0 to 0.0015 M, concentration(unknown compound) 0.025 mg/ml, Vmax 3.167e-05 mol s^-1 g^-1, Km(SL-ATP) 9e-07 M
  3-Phospho-D-glyceroyl phosphate + SL-ADP => SL-ATP + 3-Phospho-D-glycerate; pH 7, 25 °C; Vmax 0.0001 mol s^-1 g^-1, concentration(unknown compound) 0.035 mg/ml, concentration(SL-ADP) 0 to 0.0015 M, Km(SL-ADP) 1.8e-06 M